Regulation of heart contraction enabled by myl12.1 Drer
Organism: Danio rerio
Type: Gene Ontology causal activity model
Gene products: myl12.1

Activities:
1. activity of myl12.1 [PMID 38832028]
   is causally upstream of or within regulation of heart contraction [PMID 38832028]